A compound

[Properties]
* Formula: C19H20O10
* Exact mass: 408.1056
* Mol weight: 408.35

[Classification]
* Lipids > PK  Polyketides > PK13 Aromatic polyketides > PK1311 Benzopyranoids
* Phytochemical compounds > Polyketides > Pyrones > Chromones

The compound described above: Khellol glucoside
KEGG compound C09011
Also called: Khelloside

[Cross-references]
* CAS: 17226-75-4
* PubChem: 11203
* KNApSAcK: C00002432
* NIKKAJI: J9.081F
